Events in order:
1. Molecular initiating event: Inhibition, 5-hydroxytryptamine transporter (5-HTT; SERT) [molecular level]
2. Key event: Increased, serotonin (5-HT) [cellular level]
3. Key event: Increased, muscular waves in foot [organ level]
4. Key event: Increased, locomotion [individual level]
5. Key event: Increased, valve movement [tissue level]
6. Key event: Increased, foot detachment [individual level]
7. Key event: Increased, water retention in foot [organ level]
8. Key event: Depletion, energy reserves [individual level]
9. Adverse outcome: Increase, predation [population level]
10. Adverse outcome: Decrease, Population growth rate [population level]

Causal links:
- Inhibition, 5-hydroxytryptamine transporter (5-HTT; SERT) -> Increased, serotonin (5-HT) (adjacent)
- Increased, serotonin (5-HT) -> Increased, valve movement (adjacent)
- Increased, serotonin (5-HT) -> Increased, muscular waves in foot (adjacent)
- Increased, muscular waves in foot -> Increased, foot detachment (adjacent)
- Increased, muscular waves in foot -> Increased, locomotion (adjacent)
- Increased, locomotion -> Increase, predation (adjacent)
- Increased, locomotion -> Depletion, energy reserves (adjacent)
- Increased, valve movement -> Increase, predation (adjacent)
- Increased, valve movement -> Increased, water retention in foot (adjacent)
- Increased, valve movement -> Depletion, energy reserves (adjacent)
- Increased, foot detachment -> Depletion, energy reserves (adjacent)
- Depletion, energy reserves -> Increase, predation (adjacent)
- Increased, water retention in foot -> Increased, valve movement (adjacent, evidence moderate)
- Increased, water retention in foot -> Increased, foot detachment (adjacent)
- Increase, predation -> Decrease, Population growth rate (adjacent)
- Inhibition, 5-hydroxytryptamine transporter (5-HTT; SERT) -> Increased, muscular waves in foot (non-adjacent)
- Inhibition, 5-hydroxytryptamine transporter (5-HTT; SERT) -> Increased, valve movement (non-adjacent)

Prototypical stressors: Fluoxetine

Taxa (evidence): Mytilus galloprovincialis, tritonea diomedea, Lymnaea stagnalis, Melibe leonine, Helix lucorum, Lampsilis fasciola
Life stages: Juvenile (moderate), Adult (moderate)
Sex: Male, Female, Hermaphrodite

Name: 5-hydroxytryptamine transporter (5-HTT; SERT) inhibition leading to population decline
Adverse outcome pathway 97, AOP-Wiki. Short name: 5-HTT block to population decline

Abstract:
Anti-depressants such as fluoxetine and sertraline inhibit the reuptake of 5-hydroxytryptamine (5-HT; serotonin) by blocking the 5-HT transporter (5-HTT), causing an increase in serotonin levels at neural junctions. In molluscs, serotonergic neurons are responsible for the termination of the catch state of muscle contraction (Muneoka and Twarog, 1983). During catch, muscles contract and are resistant to stretch well after excitation by acetylcholine has stopped and intracellular Ca2+ stores return to normal. Importantly, this prolonged contraction is accomplished with minimal (or no) use of energy. While additional phyla may also be able to undergo catch contraction, the role of serotonin in releasing the contraction state appears to be unique to mollusks (Muneoka and Twarog, 1983). In bivalves, catch is used to maintain valve (shell) closure and the presence of serotonin promotes the transition from the passive state to active valve movement; exposure to 5-HTT inhibitors has been observed to cause increased valve movement in swan mussels (Cunha and Machado, 2001). Increased valve movement not only depletes the organism’s energy reserves,but can cause excess water retention in the foot. This water retention is speculated to cause the foot detachment observed in mussels exposed to 5-HTT inhibitors (Cunha and Machado, 2001), although terrestrial gastropods also experience foot detachement (Pavlova 2001). Mussels in the unattached state expend greater energy [54] and are more susceptibility to predation than those attached to a substrate and clumped together (Casey and Chattopadhyay, 2008).
Serotonin has also been identified as a primary neurotransmitter used to control both ciliary and pedal foot locomotion in land and aquatic mollusks (Muneoka et al 1983, Pavlova 2001 , Gosselin 1961, Longley 2010). The specific impacts on locomotion, as well as the concentration-dependence, varies among molluscs because of differing physiology and life history strategies (Fong, 2014). In various bivalves, movement alterations may take the form of increased valve movement, locomotion and mantle display, and/or increased burrowing or burrowing (inappropriately) during daylight hours. The untimely and excessive movement of molluscs due to amplified serotonergic activity could feasibly enhance their visibility and/or diminish their energy reserves, making them more susceptible to predation. Recently, prolonged, low-dose (30-300 ng/L) exposures of mussels to fluoxetine were reported to cause decreases in filter feeding rates, energy reserves and growth (Peters 2016). Foot detachment mentioned above has also been attributed to disrupted coordination of pedal muscle cells and ciliated epithelium of the foot (Pavlova 2001).

Regulatory relevance (Decrease, Population growth rate):
Maintenance of sustainable fish and wildlife populations (i.e., adequate to ensure long-term delivery of valued ecosystem services) is a widely accepted regulatory goal upon which risk assessments and risk management decisions are based.

Overall assessment:
This putative AOP should be considered preliminary only.

Domain of applicability:
Life Stage Applicability Movement-related and energy depletion are also specific to juvenile and adult mussels. Taxonomic Applicability To relate the MIE for aquatic species, an assessment of the conservation of this target across taxa was a primary step in establishing biological plausibility. Because pharmaceuticals present in aquatic environments have known activity to human targets, the human 5-HTT was used as the query protein in a SeqAPASS analysis. The results indicated substantial conservation across a broad spectrum of major animal classes for which there were data. Within the scope of potentially exposed aquatic taxa (fish, turtles, crustaceans, bivalves, etc), the high degree of conservation at the levels of the primary amino acid sequence and functional domain (solute-binding domain) suggests exposure to drugs which interact with the human transporter would likewise inhibit orthologous transporters in these taxa. Within the phylum molluska, this aop was developed with specific focus on bivalves although several key events are likely applicable to other taxa. Some key events may be unique to specific bivalve taxa due to different life history strategies. An attempt to distinguish between relevant taxa for each key event has been made within each event page. Sex Applicability